# AT5G48220, aldolase-type TIM barrel family protein (Arabidopsis thaliana)

Lipid-related gene in the LIPID MAPS Proteome Database (LMP009811). Gene ID 834875. UniProt Q9LUB2, F4K083, A8MS79.

Synonyms: MIF21.11; MIF21_11
GO function: indole-3-glycerol-phosphate synthase activity (IEA)
GO process: tryptophan metabolic process (IEA)
Domains: Aldolase-type TIM barrel; Indole-3-glycerol phosphate synthase; Indole-3-glycerol phosphate synthase, conserved site; Ribulose-phosphate binding barrel